Organism: Burkholderia thailandensis (strain ATCC 700388 / DSM 13276 / CCUG 48851 / CIP 106301 / E264)

Sub-pathway: CoA from (R)-pantothenate
Step 1 of 5: Type III pantothenate kinase, gene coaX (BTH_I0369), UniProt Q2T1M2, EC 2.7.1.33
  (R)-pantothenate + ATP = (R)-4'-phosphopantothenate + ADP + H(+) [RHEA:16373]
  Cofactors: NH4(+), K(+)
  Location: Cytoplasm
  Evidence for the pathway: by sequence model
Step 4 of 5: Phosphopantetheine adenylyltransferase, gene coaD (BTH_I0469), UniProt Q2T1C2, EC 2.7.7.3
  (R)-4'-phosphopantetheine + ATP + H(+) = 3'-dephospho-CoA + diphosphate [RHEA:19801]
  Cofactors: Mg(2+)
  Location: Cytoplasm
  Function: Reversibly transfers an adenylyl group from ATP to 4'-phosphopantetheine, yielding dephospho-CoA (dPCoA) and pyrophosphate.
  Evidence for the pathway: by sequence model
Step 5 of 5: Dephospho-CoA kinase, gene coaE (BTH_I1133), UniProt Q2SZG8, EC 2.7.1.24
  3'-dephospho-CoA + ATP = ADP + CoA + H(+) [RHEA:18245]
  Location: Cytoplasm
  Evidence for the pathway: by sequence model

Pathway: coenzyme A biosynthesis (cofactor biosynthesis) in Burkholderia thailandensis (strain ATCC 700388 / DSM 13276 / CCUG 48851 / CIP 106301 / E264).
